# PROZ
Organism: Homo sapiens

Complexes listed under this subunit:
PROZ, SERPINA10 [PDB; PDB:3f1s, PDB:3h5c]